Mir5128 (MGI:MGI:4950453)
Organism: Mus musculus
Type: Gene Ontology causal activity model

Annotated activities:
- Mir5128 acts causally upstream of or within cellular response to mechanical stimulus [direct assay: PMID 25959411]
Other statements:
- Mir5128 (part of RISC complex) [direct assay: PMID 23185045]